Reaction: Phosphoenolpyruvate + H2O + N-Propanoylmannosamine <-> Phosphate + N-Propanoylneuraminate (SABIO-RK)
MetaNetX Reaction: MNXR132786

Campylobacter jejuni: N-acetylneuraminate synthase (EC 2.5.1.56), neuB1 (Q7BC51). Source: Characterization of N-acetylneuraminic acid synthase isoenzyme 1 from Campylobacter jejuni (PMID 15200387).
  N-Propanoylmannosamine + Phosphoenolpyruvate + H2O => Phosphate + N-Propanoylneuraminate; pH 8, 37 °C; Km(N-Propanoylmannosamine) 0.0055 M, concentration(N-Propanoylmannosamine) 0.0125 M, kcat 0.1967 s^-1, kcat/Km(N-Propanoylmannosamine) 35.67 M^-1 s^-1, concentration(Phosphoenolpyruvate) 0.0125 M